Synpr (MGI:MGI:1919253)
GO-CAM causal activity model. Organism: Mus musculus.

Other statements:
- Synpr (located in synaptic vesicle membrane) [author statement supported by traceable reference: PMID 12271488]